A compound

[Properties]
Formula: C30H46O2
Exact mass: 438.3498
Mol weight: 438.68

[Reactions]
this compound + S-Adenosyl-L-methionine <=> Phylloquinol + S-Adenosyl-L-homocysteine (R04994, EC 2.1.1.329)
2-Phytyl-1,4-naphthoquinone + NADPH + H+ <=> this compound + NADP+ (R11061, EC 1.6.5.12)

[Pathways]
Ubiquinone and other terpenoid-quinone biosynthesis (map00130)
Metabolic pathways (map01100)
Biosynthesis of secondary metabolites (map01110)
Biosynthesis of cofactors (map01240)

[Modules]
Phylloquinone biosynthesis, chorismate (+ phytyl-PP) => phylloquinol (M00932)

Name of this compound: Demethylphylloquinol
KEGG compound C21084

[Cross-references]
PubChem: 295369346
